Koduru2022 - Lactobacillus casei LC5 (BioModels MODEL2210190003): Citrate cycle
Organism: Lacticaseibacillus casei
5 reactions and 9 genes.

reaction | equation | compartment | EC | gene rule | PMID
Citrate lyase | Citrate → Acetate + Oxaloacetate | cytosol | 4.1.3.6 | COBRAProtein140 [BGL52_RS09595] and COBRAProtein145 [BGL52_RS09630] and COBRAProtein144 [BGL52_RS09625] and COBRAProtein143 [BGL52_RS09620] and COBRAProtein142 [BGL52_RS09615] and COBRAProtein141 [BGL52_RS09610] | -
malate dehydrogenase | L-Malate + Nicotinamide adenine dinucleotide ⇌ H+ + Nicotinamide adenine dinucleotide - reduced + Oxaloacetate | cytosol | 1.1.1.37 | COBRAProtein27 [BGL52_RS13330] | -
malate dehydrogenase | L-Malate + Nicotinamide adenine dinucleotide phosphate ⇌ H+ + Nicotinamide adenine dinucleotide phosphate - reduced + Oxaloacetate | cytosol | 1.1.99.16 | COBRAProtein27 [BGL52_RS13330] | -
2-Oxoglutarate dehydrogenase complex | 2-Oxoglutarate + Coenzyme A + Nicotinamide adenine dinucleotide ⇌ CO2 + Nicotinamide adenine dinucleotide - reduced + Succinyl-CoA | cytosol | 1.8.1.4 | COBRAProtein55 [BGL52_RS06890] | -
Succinate dehydrogenase | FAD + Succinate ⇌ FADH2 + Fumarate | cytosol | 1.3.99.1 | COBRAProtein584 [BGL52_RS12970] | -